Causal activity model. Organism: Danio rerio.

1. activity of gabra4 [mutant phenotype: PMID 41416012]
   is causally upstream of or within thigmotaxis [mutant phenotype: PMID 41416012]

Gene products: gabra4

Model: Thigmotaxis enabled by gabra4 Drer